MNXR103675: RE2442

Reaction: NADH + 3-hydroxykynurenine-O-beta-D-glucoside + 2 H(+) = 4-(2-amino-3-hydroxyphenyl)-4-oxobutanoic acid O-glucoside + NH4(+) + NAD(+)
Mass and charge balanced.
Compounds:
- NADH (MNXM10; chebi:57945), C21H27N7O14P2, charge -2, SMILES NC(=O)C1=CN([C@@H]2O[C@H](COP(=O)([O-])OP(=O)([O-])OC[C@H]3O[C@@H](N4C=NC5=C4N=CN=C5N)[C@H](O)[C@@H]3O)[C@@H](O)[C@H]2O)C=CC1
- 3-hydroxykynurenine-O-beta-D-glucoside (MNXM163184; biggM:CE2095), C16H22N2O9, charge 0, SMILES NC1=C(C(=O)C[C@@H]([NH3+])C(=O)[O-])C=CC=C1O[C@H]1O[C@@H](CO)[C@@H](O)[C@@H](O)[C@H]1O
- H(+) (MNXM1; mnx:PROTON), H, charge 1, SMILES [H+]
- 4-(2-amino-3-hydroxyphenyl)-4-oxobutanoic acid O-glucoside (MNXM166294; chebi:186038), C16H21NO9, charge 0, SMILES NC1=C(O[C@@H]2O[C@H](CO)[C@@H](O)[C@H](O)[C@H]2O)C=CC=C1C(=O)CCC(=O)O
- NH4(+) (MNXM729302; chebi:28938), H4N, charge 1, SMILES [H][N+]([H])([H])[H]
- NAD(+) (MNXM8; chebi:57540), C21H26N7O14P2, charge -1, SMILES NC(=O)C1=CC=C[N+]([C@@H]2O[C@H](COP(=O)([O-])OP(=O)([O-])OC[C@H]3O[C@@H](N4C=NC5=C4N=CN=C5N)[C@H](O)[C@@H]3O)[C@@H](O)[C@H]2O)=C1

The same reaction in each source database:
- BiGG RE2442C (RE2442): Nicotinamide adenine dinucleotide + Ammonium + 4-(2-amino-3-hydroxyphenyl)-4-oxobutanoic acid O-glucoside = H+ + Nicotinamide adenine dinucleotide - reduced + 3-hydroxykynurenine-O-beta-D-glucoside
- VMH RE2442C: h + Nicotinamide adenine dinucleotide - reduced + 3-hydroxykynurenine-O-beta-D-glucoside => Ammonium + Nicotinamide adenine dinucleotide + 4-(2-amino-3-hydroxyphenyl)-4-oxobutanoic acid O-glucoside
